# Targets of SSM4

Organism: Saccharomyces cerevisiae S288C
Source: Saccharomyces Genome Database

Repressed targets (6):
- YDL241W, uncharacterized protein
- SPS2 (YDR522C), Sps2p
- UBC6 (YER100W), E2 ubiquitin-conjugating protein UBC6
- FMP32 (YFL046W), Fmp32p
- CSM4 (YPL200W), Csm4p
- PGC1 (YPL206C), phosphatidylglycerol phospholipase

Regulator gene: YIL030C, E3 ubiquitin-protein ligase SSM4
